Pathway figure: A hypothetic model for signaling pathway alterations and cellular phenotypes in MPS II neurons
Paper: Mature neurons from iPSCs unveil neurodegeneration-related pathways in mucopolysaccharidosis type II: GSK-3β inhibition for therapeutic potential. Tzu-Yu Chen, et al. Cell Death Dis. 2024 Apr;15(4). PMC11058230, F7
Automatic matches of the figure's words to Homo sapiens gene names (unchecked): CTNNB1, AXIN2, MMP7, NEFL, FOSL1, SCN9A, CACNA1A, P2RX3, KCNMB2, KCND2

Caption: A Defective degradation of GAGs in lysosomes leads to a decline in autophagy flux and a consequent increased accumulation of LAMP-2. Furthermore, excessive extracellular storage of GAGs results in an increased accumulation of HSPGs on the cell membrane. The excessive GAG chains on HSPGs in MPS II neurons may sequester specific ligands (such as Wnts and growth factors), thereby depressing the activation of Wnt and RTK receptors. The decrease in Wnt receptor-mediated signaling enhances GSK-3β activity. This, in turn, suppresses autophagy flux, promotes tau aggregation, and elevates intracellular calcium concentration via activation of the expression of selective genes that encode calcium channels. Additionally, it inhibits β-catenin/TCF-regulated gene expression (e.g., AXIN2, MMP7, and NEFL). On the other hand, reduced RTK signaling diminishes the active (phosphorylated) form of p38 MAPK and its nuclear translocation, thereby reducing both p38 MAPK-mediated inhibitory phosphorylation on GSK-3β and p38 MAPK-activated gene expression (such as FOSL1 and genes encoding selected ion channels, e.g., SCN9A). The width of the arrows indicates the relative strength of regulation, and the dashed lines indicate decreased levels of nuclear translocation. Genes regulated by both p38 MAPK and β-catenin/TCF are denoted in blue font. B Decreased p38 MAPK and Wnt/beta-catenin signaling in MPS II neurons may lead to abnormal AP via ion channel gene dysregulation (e.g., SCN9A, KCNMB2, and KCND2). Tideglusib treatment restores the expression of these genes and mitigates the AP anomalies of MPS II neurons. Red arrows indicate increased expression; blue arrows indicate decreased expression
